Organism: Chlorobium ferrooxidans DSM 13031
Source: RegPrecise 3
Regulator type: RNA regulatory element
Size: 9 genes in 1 operons
Method: comparative genomics reconstruction; positions are relative to the first gene's start codon

Regulated operons:
Operon btuB7-bluB-cbiP-cobD-cbiB-pduO-btuC-btuD-PF01261
  Element: TTGTTCTTTCGTCGT... at -493 (score 73)
  btuB7 (CferDRAFT_0905): Outer membrane vitamin B12 receptor BtuB
  bluB (CferDRAFT_0904): Cob(II)yrinic acid a,c-diamide reductase
  cbiP (CferDRAFT_0903): Cobyric acid synthase
  cobD (CferDRAFT_0902): L-threonine 3-O-phosphate decarboxylase (EC 4.1.1.81)
  cbiB (CferDRAFT_0901): Adenosylcobinamide-phosphate synthase
  pduO (CferDRAFT_0900): Cob(I)alamin adenosyltransferase PduO (EC 2.5.1.17)
  btuC (CferDRAFT_0899): Vitamin B12 ABC transporter, permease component BtuC
  btuD (CferDRAFT_0898): Vitamin B12 ABC transporter, ATPase component BtuD
  PF01261 (CferDRAFT_0897): Xylose isomerase domain protein TIM barrel

Regulon: Cobalamin regulon
Biological process: Cobalamin biosynthesis
Effector: Adenosylcobalamin
Regulator family: RF00174
Regulog: Cobalamin - Chlorobiales
